Reaction: 2 Fe(II)-[cytochrome b5] + a (9Z)-hexadecenoyl-containing glycerolipid + O2 = 2 Fe(III)-[cytochrome b5] + a (9Z,12E)-hexadecadienoyl-containing glycerolipid + 2 H2O
Not balanced or not checked.
Compounds:
- Fe(II)-[cytochrome b5] (MNXM1090125; rheaG:10438)
- a (9Z)-hexadecenoyl-containing glycerolipid (MNXM67519; chebi:88261), C16H29O*, charge 0, SMILES [*]C(=O)CCCCCCC/C=C\CCCCCC
- O2 (MNXM735438; chebi:15379), O2, charge 0, SMILES O=O
- Fe(III)-[cytochrome b5] (MNXM1090126; rheaG:10439)
- a (9Z,12E)-hexadecadienoyl-containing glycerolipid (MNXM146712; chebi:88262), C16H27O*, charge 0, SMILES [*]C(=O)CCCCCCC/C=C\C/C=C/CCC
- H2O (WATER; mnx:WATER), H2O, charge 0, SMILES [H]O[H]

The same reaction in each source database:
- Rhea: a (9Z)-hexadecenoyl-containing glycerolipid + 2 Fe(II)-[cytochrome b5] + O2 + 2 H(+) = a (9Z,12E)-hexadecadienoyl-containing glycerolipid + 2 Fe(III)-[cytochrome b5] + 2 H2O

Names: acyl-lipid (9+3)-(E)-desaturase
EC numbers: 1.14.19.34 (acyl-lipid (9+3)-(E)-desaturase)
Source identifiers: Rhea 46240
MetaNetX MNXR168831
